A model of Su(fu) regulation by HIB
Hedgehog signaling downregulates Suppressor of Fused through the HIB/SPOP-Crn axis in Drosophila. Chen Liu, et al. Cell Res. 2014 May;24(5):595-609. PMC4011344, F8

A model of Su(fu) regulation by HIB. (A) Hh induces hib expression through the transcription factor Ci. HIB degrades activated Ci (CiA) by forming Cul3-HIB E3 ligase complex. Cul3-HIB also downregulates Su(fu) level through Crn that likely interferes with normal translation from su(fu) mRNA. Therefore, Hh modulates both Ci and Su(fu) through its target HIB to fine-tune the pathway activity. (B) Cul3-HIB degrades an unknown substrate “S”, which is essential for Crn nuclear export. In the absence of HIB, “S” promotes cytoplasmic localization of Crn; in the presence of HIB, Cul3-HIB degrades “S” to promote nuclear accumulation of Crn, which inhibits the formation of functional su(fu) mRNA, leading to reduced Su(fu) protein synthesis.

Text mining of the figure suggests these Drosophila melanogaster genes: E3, hh, ci, Su(fu), crn
